# ITGAV+ITGB2
Organism: Homo sapiens
Identifier: complex of P05107_P06756

Regulation collected from pathway and interaction resources:
1. DOK1 (Docking protein 1) inhibits ITGAV+ITGB2 [SIGNOR; PMID 19118207]
2. ITGB1BP1 (Integrin beta-1-binding protein 1) inhibits ITGAV+ITGB2 [SIGNOR; PMID 19118207]
3. TLN1 (Talin-1) activates ITGAV+ITGB2 [SIGNOR; PMID 19118207]

Intercellular roles and location: adhesion, cell adhesion, cell surface, cell surface ligand, extracellular, intracellular, matrix adhesion, plasma membrane, plasma membrane transmembrane, receptor, transmembrane